MNXR166465: abieta-7,13-diene hydroxylase

Reaction: reduced [NADPH--hemoprotein reductase] + abieta-7,13-diene + O2 = oxidized [NADPH--hemoprotein reductase] + abieta-7,13-dien-18-ol + H2O
Not balanced or not checked.
Compounds:
- reduced [NADPH--hemoprotein reductase] (MNXM1090405; rheaG:11964)
- abieta-7,13-diene (MNXM1997; chebi:30232), C20H32, charge 0, SMILES CC(C)C1=CC2=CC[C@H]3C(C)(C)CCC[C@]3(C)[C@H]2CC1
- O2 (MNXM735438; chebi:15379), O2, charge 0, SMILES O=O
- oxidized [NADPH--hemoprotein reductase] (MNXM1090406; rheaG:11965)
- abieta-7,13-dien-18-ol (MNXM731892; chebi:29510), C20H32O, charge 0, SMILES CC(C)C1=CC2=CC[C@H]3[C@](C)(CO)CCC[C@]3(C)[C@H]2CC1
- H2O (WATER; mnx:WATER), H2O, charge 0, SMILES [H]O[H]
EC numbers: 1.14.14.144 (abieta-7,13-diene hydroxylase)

The same reaction in each source database:
- Rhea 26217: abieta-7,13-diene + reduced [NADPH--hemoprotein reductase] + O2 = abieta-7,13-dien-18-ol + oxidized [NADPH--hemoprotein reductase] + H2O + H(+)
